Left side:
- dodecanoate: CHEBI:18262; formula C12H23O2, charge -1; SMILES CCCCCCCCCCCC(=O)[O-]
- reduced [NADPH--hemoprotein reductase]: GENERIC:11964; reactive part FMNH2 (CHEBI:57618)
- O2 [dioxygen]: CHEBI:15379; formula O2, charge 0; SMILES O=O
Right side:
- 3-hydroxydodecanoate [3-hydroxylaurate]: CHEBI:76616; formula C12H23O3, charge -1; SMILES CCCCCCCCCC(O)CC(=O)[O-]
- oxidized [NADPH--hemoprotein reductase]: GENERIC:11965; reactive part FMN (CHEBI:58210)
- H2O [water]: CHEBI:15377; formula H2O, charge 0; SMILES O
- H(+) [hydron]: CHEBI:15378; formula H, charge 1; SMILES [H+]
Reaction SMILES (left to right): CCCCCCCCCCCC(=O)[O-].CC1=C(C)C=C2C(=C1)NC1=C(NC(=O)NC1=O)N2C[C@H](O)[C@H](O)[C@H](O)COP(=O)([O-])[O-].O=O>>CCCCCCCCCC(O)CC(=O)[O-].CC1=C(C)C=C2C(=C1)/N=C1/C(=O)[N-]C(=O)N=C1N2C[C@H](O)[C@H](O)[C@H](O)COP(=O)([O-])[O-].[H]O[H].[H+]
Status: approved, chemically balanced.

Enzymes curated in Swiss-Prot (1 proteins, 1 organisms):
- Exserohilum turcicum (strain 28A) (Northern leaf blight fungus) (Setosphaeria turcica): CYP505U2, Self-sufficient cytochrome P450 monooxygenase CYP505U2 (R0IGL9; physiological direction left-to-right; experimental; PMID:36607403)

Literature: PMID:36607403

These participants make up RHEA:76719: dodecanoate + reduced [NADPH--hemoprotein reductase] + O2 = 3-hydroxydodecanoate + oxidized [NADPH--hemoprotein reductase] + H2O + H(+)
